# mraY (Phospho-N-acetylmuramoyl-pentapeptide-transferase, Q9WY77), Thermotoga maritima MSB8

Lipid metabolism enzyme curated in SwissLipids (SLP:000001816). Curated reactions: 1.

1. 1 di-trans,octa-cis-undecaprenyl phosphate + 1 UDP-N-acetyl-alpha-D-muramoyl-L-alanyl-gamma-D-glutamyl-L-lysyl-D-alanyl-D-alanine => 1 Mur2Ac(oyl-L-Ala-gamma-D-Glu-L-Lys-D-Ala-D-Ala)-diphospho-di-trans,octa-cis-undecaprenol + 1 UMP (RHEA:21921)